Dysregulation of the complement cascade in C3 glomerulopathy
C3 glomerulopathy — understanding a rare complement-driven renal disease. Richard J.H. Smith, et al. Nat Rev Nephrol. ;15(3):129-143. PMC6876298, F2

Complement is activated through the classical, lectin and alternative pathways, which lead to the formation of two C3 convertases. One C3 convertase (C4b2a) is associated with both the classical and lectin pathways, whereas the other (C3bBb) is associated with the alternative pathway. The two C3 convertases generate copious amounts of C3b, after which the pathways converge to generate large amounts of C3bBb. As more C3bBb forms, the terminal pathway is activated, primarily by generation of C3bBbC3b, a C5 convertase that cleaves C5 into C5a and C5b. However when the classical and lectin pathways are activated, C4b2aC3b, the C5 convertase of the classical and lectin pathways, is also formed. Complement activity results in generation of two potent anaphylatoxins, C3a and C5a (pink). In the majority (>90%) of patients with C3 glomerulopathy, dysregulation of the alternative pathway occurs in the fluid phase and in the glycocalyx overlying the glomerular endothelial pores (shown at the bottom of the figure). In the remainder (<10%) of patients with C3 glomerulopathy, dysregulation occurs at the level of the classical and/or lectin pathways. As a result of dysregulation, C3b deposited on the glycocalyx can serve as a substrate for C3 convertase formation and ultimately C5 convertase formation. Driving dysregulation are genetic changes (not shown) and/or autoantibodies to various pathway components and complexes. The targets of therapeutic agents currently under development are indicated by pink stars (the purple star is the site of action of eculizumab, which has already received approval); however, the complexity of the complement system and the heterogeneity of C3 glomerulopathy raise the possibility that no single treatment will be universally appropriate.

Possible Homo sapiens genes, matched automatically to the figure's text: C3, C5, CS, C1S, CD46, C4A, C4B, CR2, CR1, CD59, FH
